MNXR100225: Transport of D-glucose from extracellular space to cytosol of mucosal cells in small intestine

Reaction: D-glucose [side 1] + H(+) [side 1] + 2 Na(+) [side 1] + ADP [side 1] + phosphate [side 1] = D-glucose [side 2] + 2 Na(+) [side 2] + ATP [side 1] + H2O [side 1]
Mass and charge balanced. Transport between compartments.

The same reaction in each source database:
- BiGG GLCSGLT1le (Transport of D-glucose from extracellular space to cytosol of mucosal cells in small intestine): ADP C10H12N5O10P2 [cytosol] + D-Glucose [cytosol] + H+ [cytosol] + 2 Sodium [cytosol] + Phosphate [cytosol] = ATP C10H12N5O13P3 [cytosol] + H2O H2O [cytosol] + D-Glucose [extracellular] + 2 Sodium [extracellular]
- VMH GLCSGLT1le: Water [cytosol] + ATP [cytosol] + 2 Sodium [extracellular] + D-glucose [extracellular] => h [cytosol] + ADP [cytosol] + hydrogenphosphate [cytosol] + 2 Sodium [cytosol] + D-glucose [cytosol]
